Text mining of the figure suggests these Homo sapiens genes: SPTLC3, CERS2, CERS4, SPHK2, SGPP1, SGPL1
Text mining of the figure suggests these Mus musculus genes: Sptlc3, Cers2, Cers4, Sphk2, Sgpp1, Sgpl1

Caption: The six identified genes can be grouped into two categories: global sphingomyelin synthesis and synthesis and degradation of sphingosine-1-phosphate. The selected SM ratio is colored orange, other SM species are in green (light green: non-targeted metabolomics in Shin et al.; dark green: targeted metabolomics in ADNI and Draisma et al.), and genes are in dark yellow. S1P Sphingosine-1-phosphate, SM sphingomyelin species.
Paper: Multi-Omic analyses characterize the ceramide/sphingomyelin pathway as a therapeutic target in Alzheimer’s disease. Priyanka Baloni, et al. Commun Biol. 2022;5:1074. PMC9547905, F4
Pathway figure: Hybrid network of genetic associations revealed by gene-based association studies and significant partial correlations of detected sphingomyelins,
